Prostanoid ligand receptors
Signed pathway graph from Reactome. Organism: Homo sapiens.

- EP2/4 receptor:PGE2 is a complex of EP2/EP4 receptors, Prostaglandin E2
- DP2 receptor:PGD2 is a complex of GPR44, Prostaglandin D2
- DP1 receptor:PGD2 is a complex of PTGDR, Prostaglandin D2
- EP1 receptor:PGE2 is a complex of Prostaglandin E2, PTGER1
- EP3 receptor:PGE2 is a complex of Prostaglandin E2, PTGER3
- FP receptor:PGF2-alpha is a complex of PTGFR, PGF2a
- IP receptor:Prostacyclin is a complex of PGI2, PTGIR
- TP receptor:Thromboxane A2 is a complex of Thromboxane A2, UniProt:P21731 TBXA2R subunit 1 369 1-369

Genes (7): PTGDR, PTGDR2, PTGER1, PTGER3, PTGFR, PTGIR, TBXA2R